Pathway: Glycolipid biosynthesis
Organism: Bos taurus (Bovine)

Class: Glycolipid biosynthesis

Member: Beta-1,4-galactosyltransferase 1, gene B4GALT1, UniProt P08037, EC 2.4.1.-, 2.4.1.38, 2.4.1.22, 2.4.1.90, 2.4.1.275
  D-glucose + UDP-alpha-D-galactose => lactose + UDP + H(+) [RHEA:12404] PMID:12927542, PMID:9405390
  an N-acetyl-beta-D-glucosaminyl derivative + UDP-alpha-D-galactose => a beta-D-galactosyl-(1->4)-N-acetyl-beta-D-glucosaminyl derivative + UDP + H(+) [RHEA:22932] PMID:9405390
  N-acetyl-D-glucosamine + UDP-alpha-D-galactose => beta-D-galactosyl-(1->4)-N-acetyl-D-glucosamine + UDP + H(+) [RHEA:17745] PMID:9405390
  a beta-D-GlcNAc-(1->3)-beta-D-Gal-(1->4)-beta-D-Glc-(1<->1)-Cer(d18:1(4E)) + UDP-alpha-D-galactose => a neolactoside nLc4Cer(d18:1(4E)) + UDP + H(+) [RHEA:31499] PMID:9405390
  a beta-D-glucosylceramide + UDP-alpha-D-galactose => a beta-D-galactosyl-(1->4)-beta-D-glucosyl-(1<->1)-ceramide + UDP + H(+) [RHEA:62552] PMID:9405390
  a neolactoside IV(3)-beta-GlcNAc-nLc4Cer + UDP-alpha-D-galactose => a neolactoside nLc6Cer + UDP + H(+) [RHEA:62548] PMID:9405390
  an N(4)-{beta-D-GlcNAc-(1->2)-alpha-D-Man-(1->3)-[beta-D-GlcNAc-(1->4)]-[beta-D-Gal-(1->4)-beta-D-GlcNAc-(1->2)-alpha-D-Man-(1->6)]-beta-D-Man-(1->4)-beta-D-GlcNAc-(1->4)-[alpha-L-Fuc-(1->6)]-beta-D-GlcNAc}-L-asparaginyl-[protein] + UDP-alpha-D-galactose => an N(4)-{beta-D-Gal-(1->4)-beta-D-GlcNAc-(1->2)-alpha-D-Man-(1->3)-[beta-D-GlcNAc-(1->4)]-[beta-D-Gal-(1->4)-beta-D-GlcNAc-(1->2)-alpha-D-Man-(1->6)]-beta-D-Man-(1->4)-beta-D-GlcNAc-(1->4)-[alpha-L-Fuc-(1->6)]-beta-D-GlcNAc}-L-asparaginyl-[protein] + UDP + H(+) [RHEA:83935]
  an N(4)-{beta-D-GlcNAc-(1->2)-alpha-D-Man-(1->3)-[beta-D-Gal-(1->4)-beta-D-GlcNAc-(1->2)-alpha-D-Man-(1->6)]-beta-D-Man-(1->4)-beta-D-GlcNAc-(1->4)-[alpha-L-Fuc-(1->6)]-beta-D-GlcNAc}-L-asparaginyl-[protein] + UDP-alpha-D-galactose => an N(4)-{beta-D-Gal-(1->4)-beta-D-GlcNAc-(1->2)-alpha-D-Man-(1->3)-[beta-D-Gal-(1->4)-beta-D-GlcNAc-(1->2)-alpha-D-Man-(1->6)]-beta-D-Man-(1->4)-beta-D-GlcNAc-(1->4)-[alpha-L-Fuc-(1->6)]-beta-D-GlcNAc}-L-asparaginyl-[protein] + UDP + H(+) [RHEA:83939]
  an N(4)-{beta-D-GlcNAc-(1->2)-alpha-D-Man-(1->3)-[beta-D-GlcNAc-(1->4)]-[beta-D-GlcNAc-(1->2)-alpha-D-Man-(1->6)]-beta-D-Man-(1->4)-beta-D-GlcNAc-(1->4)-[alpha-L-Fuc-(1->6)]-beta-D-GlcNAc}-L-asparaginyl-[protein] + UDP-alpha-D-galactose => an N(4)-{beta-D-Gal-(1->4)-beta-D-GlcNAc-(1->2)-alpha-D-Man-(1->3)-[beta-D-GlcNAc-(1->4)]-[beta-D-GlcNAc-(1->2)-alpha-D-Man-(1->6)]-beta-D-Man-(1->4)-beta-D-GlcNAc-(1->4)-[alpha-L-Fuc-(1->6)]-beta-D-GlcNAc}-L-asparaginyl-[protein] + UDP + H(+) [RHEA:83955]
  an N(4)-{beta-D-GlcNAc-(1->2)-alpha-D-Man-(1->3)-[beta-D-GlcNAc-(1->2)-alpha-D-Man-(1->6)]-beta-D-Man-(1->4)-beta-D-GlcNAc-(1->4)-[alpha-L-Fuc-(1->6)]-beta-D-GlcNAc}-L-asparaginyl-[protein] + UDP-alpha-D-galactose => an N(4)-{beta-D-Gal-(1->4)-beta-D-GlcNAc-(1->2)-alpha-D-Man-(1->3)-[beta-D-GlcNAc-(1->2)-alpha-D-Man-(1->6)]-beta-D-Man-(1->4)-beta-D-GlcNAc-(1->4)-[alpha-L-Fuc-(1->6)]-beta-D-GlcNAc}-L-asparaginyl-[protein] + UDP + H(+) [RHEA:83959]
  an N(4)-{beta-D-GlcNAc-(1->2)-alpha-D-Man-(1->3)-[beta-D-GlcNAc-(1->2)-alpha-D-Man-(1->6)]-beta-D-Man-(1->4)-beta-D-GlcNAc-(1->4)-[alpha-L-Fuc-(1->6)]-beta-D-GlcNAc}-L-asparaginyl-[protein] + UDP-alpha-D-galactose => an N(4)-{beta-D-GlcNAc-(1->2)-alpha-D-Man-(1->3)-[beta-D-Gal-(1->4)-beta-D-GlcNAc-(1->2)-alpha-D-Man-(1->6)]-beta-D-Man-(1->4)-beta-D-GlcNAc-(1->4)-[alpha-L-Fuc-(1->6)]-beta-D-GlcNAc}-L-asparaginyl-[protein] + UDP + H(+) [RHEA:83963]
  N(4)-{beta-D-GlcNAc-(1->2)-alpha-D-Man-(1->3)-[beta-D-GlcNAc-(1->2)-alpha-D-Man-(1->6)]-beta-D-Man-(1->4)-beta-D-GlcNAc-(1->4)-beta-D-GlcNAc}-L-asparaginyl-[protein] + UDP-alpha-D-galactose => an N(4)-{beta-D-Gal-(1->4)-beta-D-GlcNAc-(1->2)-alpha-D-Man-(1->3)-[beta-D-GlcNAc-(1->2)-alpha-D-Man-(1->6)]-beta-D-Man-(1->4)-beta-D-GlcNAc-(1->4)-beta-D-GlcNAc}-L-asparaginyl-[protein] + UDP + H(+) [RHEA:83975]
  an N(4)-{beta-D-GlcNAc-(1->2)-alpha-D-Man-(1->3)-[alpha-Neu5Ac-(2->6)-beta-D-Gal-(1->4)-beta-D-GlcNAc-(1->2)-alpha-D-Man-(1->6)]-beta-D-Man-(1->4)-beta-D-GlcNAc-(1->4)-[alpha-L-Fuc-(1->6)]-beta-D-GlcNAc}-L-asparaginyl-[protein] + UDP-alpha-D-galactose => an N(4)-{beta-D-Gal-(1->4)-beta-D-GlcNAc-(1->2)-alpha-D-Man-(1->3)-[alpha-Neu5Ac-(2->6)-beta-D-Gal-(1->4)-beta-D-GlcNAc-(1->2)-alpha-D-Man-(1->6)]-beta-D-Man-(1->4)-beta-D-GlcNAc-(1->4)-[alpha-L-Fuc-(1->6)]-beta-D-GlcNAc}-L-asparaginyl-[protein] + UDP + H(+) [RHEA:85259]
  an N(4)-{beta-D-GlcNAc-(1->2)-alpha-D-Man-(1->3)-[alpha-Neu5Ac-(2->3)-beta-D-Gal-(1->4)-beta-D-GlcNAc-(1->2)-alpha-D-Man-(1->6)]-beta-D-Man-(1->4)-beta-D-GlcNAc-(1->4)-[alpha-L-Fuc-(1->6)]-beta-D-GlcNAc}-L-asparaginyl-[protein] + UDP-alpha-D-galactose => an N(4)-{beta-D-Gal-(1->4)-beta-D-GlcNAc-(1->2)-alpha-D-Man-(1->3)-[alpha-Neu5Ac-(2->3)-beta-D-Gal-(1->4)-beta-D-GlcNAc-(1->2)-alpha-D-Man-(1->6)]-beta-D-Man-(1->4)-beta-D-GlcNAc-(1->4)-[alpha-L-Fuc-(1->6)]-beta-D-GlcNAc}-L-asparaginyl-[protein] + UDP + H(+) [RHEA:85291]
  an N(4)-{alpha-Neu5Ac-(2->3)-beta-D-Gal-(1->4)-beta-D-GlcNAc-(1->2)-alpha-D-Man-(1->3)-[beta-D-GlcNAc-(1->2)-alpha-D-Man-(1->6)]-beta-D-Man-(1->4)-beta-D-GlcNAc-(1->4)-[alpha-L-Fuc-(1->6)]-beta-D-GlcNAc}-L-asparaginyl-[protein] + UDP-alpha-D-galactose => an N(4)-{alpha-Neu5Ac-(2->3)-beta-D-Gal-(1->4)-beta-D-GlcNAc-(1->2)-alpha-D-Man-(1->3)-[beta-D-Gal-(1->4)-beta-D-GlcNAc-(1->2)-alpha-D-Man-(1->6)]-beta-D-Man-(1->4)-beta-D-GlcNAc-(1->4)-[alpha-L-Fuc-(1->6)]-beta-D-GlcNAc}-L-asparaginyl-[protein] + UDP + H(+) [RHEA:85271]
  an N(4)-{beta-D-GlcNAc-(1->2)-alpha-D-Man-(1->3)-[beta-D-GlcNAc-(1->4)]-[alpha-Neu5Ac-(2->6)-beta-D-Gal-(1->4)-beta-D-GlcNAc-(1->2)-alpha-D-Man-(1->6)]-beta-D-Man-(1->4)-beta-D-GlcNAc-(1->4)-[alpha-L-Fuc-(1->6)]-beta-D-GlcNAc}-L-asparaginyl-[protein] + UDP-alpha-D-galactose => an N(4)-{beta-D-Gal-(1->4)-beta-D-GlcNAc-(1->2)-alpha-D-Man-(1->3)-[beta-D-GlcNAc-(1->4)]-[alpha-Neu5Ac-(2->6)-beta-D-Gal-(1->4)-beta-D-GlcNAc-(1->2)-alpha-D-Man-(1->6)]-beta-D-Man-(1->4)-beta-D-GlcNAc-(1->4)-[alpha-L-Fuc-(1->6)]-beta-D-GlcNAc}-L-asparaginyl-[protein] + UDP + H(+) [RHEA:85399]
  an N(4)-{beta-D-GlcNAc-(1->2)-alpha-D-Man-(1->3)-[beta-D-GlcNAc-(1->4)]-[alpha-Neu5Ac-(2->3)-beta-D-Gal-(1->4)-beta-D-GlcNAc-(1->2)-alpha-D-Man-(1->6)]-beta-D-Man-(1->4)-beta-D-GlcNAc-(1->4)-[alpha-L-Fuc-(1->6)]-beta-D-GlcNAc}-L-asparaginyl-[protein] + UDP-alpha-D-galactose => an N(4)-{beta-D-Gal-(1->4)-beta-D-GlcNAc-(1->2)-alpha-D-Man-(1->3)-[beta-D-GlcNAc-(1->4)]-[alpha-Neu5Ac-(2->3)-beta-D-Gal-(1->4)-beta-D-GlcNAc-(1->2)-alpha-D-Man-(1->6)]-beta-D-Man-(1->4)-beta-D-GlcNAc-(1->4)-[alpha-L-Fuc-(1->6)]-beta-D-GlcNAc}-L-asparaginyl-[protein] + UDP + H(+) [RHEA:85387]
  an N(4)-{alpha-Neu5Ac-(2->3)-beta-D-Gal-(1->4)-beta-D-GlcNAc-(1->2)-alpha-D-Man-(1->3)-[beta-D-GlcNAc-(1->4)]-[beta-D-GlcNAc-(1->2)-alpha-D-Man-(1->6)]-beta-D-Man-(1->4)-beta-D-GlcNAc-(1->4)-[alpha-L-Fuc-(1->6)]-beta-D-GlcNAc}-L-asparaginyl-[protein] + UDP-alpha-D-galactose => an N(4)-{alpha-Neu5Ac-(2->3)-beta-D-Gal-(1->4)-beta-D-GlcNAc-(1->2)-alpha-D-Man-(1->3)-[beta-D-GlcNAc-(1->4)]-[beta-D-Gal-(1->4)-beta-D-GlcNAc-(1->2)-alpha-D-Man-(1->6)]-beta-D-Man-(1->4)-beta-D-GlcNAc-(1->4)-[alpha-L-Fuc-(1->6)]-beta-D-GlcNAc}-L-asparaginyl-[protein] + UDP + H(+) [RHEA:85391]
  N(4)-{beta-D-GlcNAc-(1->2)-alpha-D-Man-(1->3)-[alpha-D-Man-(1->3)-[alpha-D-Man-(1->6)]-alpha-D-Man-(1->6)]-beta-D-Man-(1->4)-beta-D-GlcNAc-(1->4)-beta-D-GlcNAc}-L-asparaginyl-[protein] + UDP-alpha-D-galactose => N(4)-{beta-D-Gal-(1->4)-beta-D-GlcNAc-(1->2)-alpha-D-Man-(1->3)-[alpha-D-Man-(1->3)-[alpha-D-Man-(1->6)]-alpha-D-Man-(1->6)]-beta-D-Man-(1->4)-beta-D-GlcNAc-(1->4)-beta-D-GlcNAc}-L-asparaginyl-[protein] + UDP + H(+) [RHEA:84127]
  an N(4)-{beta-D-GlcNAc-(1->2)-alpha-D-Man-(1->3)-[beta-D-GlcNAc-(1->4)]-[alpha-Neu5Ac-(2->3)-beta-D-Gal-(1->4)-beta-D-GlcNAc-(1->2)-alpha-D-Man-(1->6)]-beta-D-Man-(1->4)-beta-D-GlcNAc-(1->4)-beta-D-GlcNAc}-L-asparaginyl-[protein] + UDP-alpha-D-galactose => an N(4)-{beta-D-Gal-(1->4)-beta-D-GlcNAc-(1->2)-alpha-D-Man-(1->3)-[beta-D-GlcNAc-(1->4)]-[alpha-Neu5Ac-(2->3)-beta-D-Gal-(1->4)-beta-D-GlcNAc-(1->2)-alpha-D-Man-(1->6)]-beta-D-Man-(1->4)-beta-D-GlcNAc-(1->4)-beta-D-GlcNAc}-L-asparaginyl-[protein] + UDP + H(+) [RHEA:85227] PMID:35872821
  an N(4)-{beta-D-GlcNAc-(1->2)-alpha-D-Man-(1->3)-[beta-D-GlcNAc-(1->4)]-[alpha-Neu5Ac-(2->6)-beta-D-Gal-(1->4)-beta-D-GlcNAc-(1->2)-alpha-D-Man-(1->6)]-beta-D-Man-(1->4)-beta-D-GlcNAc-(1->4)-beta-D-GlcNAc}-L-asparaginyl-[protein] + UDP-alpha-D-galactose => an N(4)-{beta-D-Gal-(1->4)-beta-D-GlcNAc-(1->2)-alpha-D-Man-(1->3)-[beta-D-GlcNAc-(1->4)]-[alpha-Neu5Ac-(2->6)-beta-D-Gal-(1->4)-beta-D-GlcNAc-(1->2)-alpha-D-Man-(1->6)]-beta-D-Man-(1->4)-beta-D-GlcNAc-(1->4)-beta-D-GlcNAc}-L-asparaginyl-[protein] + UDP + H(+) [RHEA:85155] PMID:35872821
  an N(4)-{alpha-Neu5Ac-(2->6)-beta-D-Gal-(1->4)-beta-D-GlcNAc-(1->2)-alpha-D-Man-(1->3)-[beta-D-GlcNAc-(1->4)]-[beta-D-GlcNAc-(1->2)-alpha-D-Man-(1->6)]-beta-D-Man-(1->4)-beta-D-GlcNAc-(1->4)-beta-D-GlcNAc}-L-asparaginyl-[protein] + UDP-alpha-D-galactose => an N(4)-{alpha-Neu5Ac-(2->6)-beta-D-Gal-(1->4)-beta-D-GlcNAc-(1->2)-alpha-D-Man-(1->3)-[beta-D-GlcNAc-(1->4)]-[beta-D-Gal-(1->4)-beta-D-GlcNAc-(1->2)-alpha-D-Man-(1->6)]-beta-D-Man-(1->4)-beta-D-GlcNAc-(1->4)-beta-D-GlcNAc}-L-asparaginyl-[protein] + UDP + H(+) [RHEA:85151] PMID:35872821
  an N(4)-{beta-D-Gal-(1->4)-beta-D-GlcNAc-(1->2)-alpha-D-Man-(1->3)-[beta-D-GlcNAc-(1->4)]-[beta-D-GlcNAc-(1->2)-alpha-D-Man-(1->6)]-beta-D-Man-(1->4)-beta-D-GlcNAc-(1->4)-beta-D-GlcNAc}-L-asparaginyl-[protein] + UDP-alpha-D-galactose => an N(4)-{beta-D-Gal-(1->4)-beta-D-GlcNAc-(1->2)-alpha-D-Man-(1->3)-[beta-D-GlcNAc-(1->4)]-[beta-D-Gal-(1->4)-beta-D-GlcNAc-(1->2)-alpha-D-Man-(1->6)]-beta-D-Man-(1->4)-beta-D-GlcNAc-(1->4)-beta-D-GlcNAc}-L-asparaginyl-[protein] + UDP + H(+) [RHEA:85471] PMID:35872821
  an N(4)-{alpha-Neu5Ac-(2->3)-beta-D-Gal-(1->4)-beta-D-GlcNAc-(1->2)-alpha-D-Man-(1->3)-[beta-D-GlcNAc-(1->4)]-[beta-D-GlcNAc-(1->2)-alpha-D-Man-(1->6)]-beta-D-Man-(1->4)-beta-D-GlcNAc-(1->4)-beta-D-GlcNAc}-L-asparaginyl-[protein] + UDP-alpha-D-galactose => an N(4)-{alpha-Neu5Ac-(2->3)-beta-D-Gal-(1->4)-beta-D-GlcNAc-(1->2)-alpha-D-Man-(1->3)-[beta-D-GlcNAc-(1->4)]-[beta-D-Gal-(1->4)-beta-D-GlcNAc-(1->2)-alpha-D-Man-(1->6)]-beta-D-Man-(1->4)-beta-D-GlcNAc-(1->4)-beta-D-GlcNAc}-L-asparaginyl-[protein] + UDP + H(+) [RHEA:85223] PMID:35872821
  an N(4)-{beta-D-GlcNAc-(1->2)-alpha-D-Man-(1->3)-[alpha-D-Man-(1->6)]-beta-D-Man-(1->4)-beta-D-GlcNAc-(1->4)-beta-D-GlcNAc}-L-asparaginyl-[protein] + UDP-alpha-D-galactose => an N(4)-{beta-D-Gal-(1->4)-beta-D-GlcNAc-(1->2)-alpha-D-Man-(1->3)-[alpha-D-Man-(1->6)]-beta-D-Man-(1->4)-beta-D-GlcNAc-(1->4)-beta-D-GlcNAc}-L-asparaginyl-[protein] + UDP + H(+) [RHEA:84131]
  N(4)-{beta-D-GlcNAc-(1->2)-alpha-D-Man-(1->3)-[beta-D-GlcNAc-(1->2)-alpha-D-Man-(1->6)]-beta-D-Man-(1->4)-beta-D-GlcNAc-(1->4)-beta-D-GlcNAc}-L-asparaginyl-[protein] + UDP-alpha-D-galactose => an N(4)-{beta-D-GlcNAc-(1->2)-alpha-D-Man-(1->3)-[beta-D-Gal-(1->4)-beta-D-GlcNAc-(1->2)-alpha-D-Man-(1->6)]-beta-D-Man-(1->4)-beta-D-GlcNAc-(1->4)-beta-D-GlcNAc}-L-asparaginyl-[protein] + UDP + H(+) [RHEA:83979]
  an N(4)-{beta-D-GlcNAc-(1->2)-alpha-D-Man-(1->3)-[beta-D-Gal-(1->4)-beta-D-GlcNAc-(1->2)-alpha-D-Man-(1->6)]-beta-D-Man-(1->4)-beta-D-GlcNAc-(1->4)-beta-D-GlcNAc}-L-asparaginyl-[protein] + UDP-alpha-D-galactose => an N(4)-{beta-D-Gal-(1->4)-beta-D-GlcNAc-(1->2)-alpha-D-Man-(1->3)-[beta-D-Gal-(1->4)-beta-D-GlcNAc-(1->2)-alpha-D-Man-(1->6)]-beta-D-Man-(1->4)-beta-D-GlcNAc-(1->4)-beta-D-GlcNAc}-L-asparaginyl-[protein] + UDP + H(+) [RHEA:83983]
  Cofactors: Mn(2+)
  Location: Golgi apparatus, Golgi stack membrane; Single-pass type II membrane protein. [Isoform Long]: Golgi apparatus, Golgi stack membrane; Single-pass type II membrane protein. Cell membrane; Single-pass type II membrane protein. Cell surface. Cell projection, filopodium. [Isoform Short]: Golgi apparatus, Golgi stack membrane; Single-pass type II membrane protein. [Processed beta-1,4-galactosyltransferase 1]: Secreted
  Evidence for the pathway: experimental (PMID:9405390)
Member: 4-galactosyl-N-acetylglucosaminide 3-alpha-L-fucosyltransferase 9, gene FUT9, UniProt Q8HZR2, EC 2.4.1.152
  a beta-D-galactosyl-(1->4)-N-acetyl-beta-D-glucosaminyl derivative + GDP-beta-L-fucose => a beta-D-galactosyl-(1->4)-[alpha-L-fucosyl-(1->3)]-N-acetyl-beta-D-glucosaminyl derivative + GDP + H(+) [RHEA:14257]
  an alpha-Neu5Ac-(2->3)-beta-D-Gal-(1->4)-beta-D-GlcNAc-(1->3)-beta-D-Gal-(1->4)-beta-D-GlcNAc derivative + GDP-beta-L-fucose => an alpha-Neu5Ac-(2->3)-beta-D-Gal-(1->4)-beta-D-GlcNAc-(1->3)-beta-D-Gal-(1->4)-[alpha-L-Fuc-(1->3)]-beta-D-GlcNAc derivative + GDP + H(+) [RHEA:68044]
  alpha-N-glycoloylneuraminosyl-(2->3)-beta-D-galactosyl-(1->4)-N-acetyl-beta-D-glucosaminyl-(1->3)-beta-D-galactosyl-(1->4)-N-acetyl-beta-D-glucosaminyl-(1->3)-beta-D-galactosyl-(1->4)-beta-D-glucosyl-(1<->1')-ceramide + GDP-beta-L-fucose => alpha-N-glycoloylneuraminosyl-(2->3)-beta-D-galactosyl-(1->4)-N-acetyl-beta-D-glucosaminyl-(1->3)-beta-D-galactosyl-(1->4)-[alpha-L-fucosyl-(1->3)]-N-acetyl-beta-D-glucosaminyl-(1->3)-beta-D-galactosyl-(1->4)-beta-D-glucosyl-(1<->1')-ceramide + GDP + H(+) [RHEA:48388]
  alpha-D-galactosyl-(1->3)-beta-D-galactosyl-(1->4)-N-acetyl-beta-D-glucosaminyl-(1->3)-beta-D-galactosyl-(1->4)-beta-D-glucosyl-(1<->1')-ceramide + GDP-beta-L-fucose => a neolactoside IV(3)-alpha-Gal,III(3)-alpha-Fuc-nLc4Cer + GDP + H(+) [RHEA:48380]
  a neolactoside nLc4Cer + GDP-beta-L-fucose => a neolactoside III(3)-alpha-Fuc-nLc4Cer + GDP + H(+) [RHEA:48376]
  an N-acetyl-alpha-neuraminyl-(2->3)-beta-D-galactosyl-(1->4)-N-acetyl-beta-D-glucosaminyl derivative + GDP-beta-L-fucose => an alpha-Neu5Ac-(2->3)-beta-D-Gal-(1->4)-[alpha-L-Fuc-(1->3)]-beta-D-GlcNAc derivative + GDP + H(+) [RHEA:56076]
  beta-D-Gal-(1->4)-beta-D-GlcNAc-(1->3)-beta-D-Gal-(1->4)-D-Glc + GDP-beta-L-fucose => beta-D-Gal-(1->4)-[alpha-L-Fuc-(1->3)]-beta-D-GlcNAc-(1->3)-beta-D-Gal-(1->4)-D-Glc + GDP + H(+) [RHEA:77187]
  an alpha-L-Fuc-(1->2)-beta-D-Gal-(1->4)-beta-D-GlcNAc derivative + GDP-beta-L-fucose => an alpha-L-Fuc-(1->2)-beta-D-Gal-(1->4)-[alpha-L-Fuc-(1->3)]-beta-D-GlcNAc derivative + GDP + H(+) [RHEA:77191]
  Regulation: Activated by Mn2+.
  Location: Golgi apparatus, trans-Golgi network membrane; Single-pass type II membrane protein. Golgi apparatus membrane
  Evidence for the pathway: by similarity
Member: Beta-1,3-galactosyl-O-glycosyl-glycoprotein beta-1,6-N-acetylglucosaminyltransferase, gene GCNT1, UniProt Q92180, EC 2.4.1.102
  a 3-O-[beta-D-galactosyl-(1->3)-N-acetyl-alpha-D-galactosaminyl]-L-seryl-[protein] + UDP-N-acetyl-alpha-D-glucosamine => 3-O-{beta-D-galactosyl-(1->3)-[N-acetyl-beta-D-glucosaminyl-(1->6)]-N-acetyl-alpha-D-galactosaminyl}-L-seryl-[protein] + UDP + H(+) [RHEA:56212] PMID:9490652
  a 3-O-[beta-D-galactosyl-(1->3)-N-acetyl-alpha-D-galactosaminyl]-L-threonyl-[protein] + UDP-N-acetyl-alpha-D-glucosamine => a 3-O-{beta-D-galactosyl-(1->3)-[N-acetyl-beta-D-glucosaminyl-(1->6)]-N-acetyl-alpha-D-galactosaminyl}-L-threonyl-[protein] + UDP + H(+) [RHEA:56216] PMID:9490652
  a globoside GalGb4Cer + UDP-N-acetyl-alpha-D-glucosamine => a globoside GlcNAc-(beta1->6)-GalGb4Cer + UDP + H(+) [RHEA:56900]
  a ganglioside GA1 + UDP-N-acetyl-alpha-D-glucosamine => a ganglioside beta-D-GlcNAc-(1->6)-GA1 + UDP + H(+) [RHEA:69691]
  Location: Golgi apparatus membrane; Single-pass type II membrane protein
  Function: Glycosyltransferase that catalyzes the transfer of an N-acetylglucosamine (GlcNAc) moiety in beta1-6 linkage from UDP-GlcNAc onto mucin-type core 1 O-glycan to form the branched mucin-type core 2 O-glycan. The catalysis is metal ion-independent and occurs with inversion of the anomeric configuration of sugar donor (By similarity) (PubMed:9490652). Selectively involved in synthesis of mucin-type core 2 O-glycans that serve as scaffolds for the display of selectin ligand sialyl Lewis X epitope by myeloid cells, with an impact on homeostasis and recruitment to inflammatory sites (By similarity). Can also act on glycolipid substrates. Transfers GlcNAc moiety to GalGb4Cer globosides in a reaction step to the synthesis of stage-specific embryonic antigen 1 (SSEA-1) determinant (By similarity). Can use Galbeta1-3GalNAcalpha1- and Galbeta1-3GalNAcbeta1- oligosaccharide derivatives as acceptor substrates (By similarity).
  Evidence for the pathway: by similarity
